Organism: Pseudescherichia vulneris (Escherichia vulneris)

Member: PqqA peptide cyclase, gene pqqE, UniProt Q01060, EC 1.21.98.4
  [PQQ precursor protein] + S-adenosyl-L-methionine = E-Y cross-linked-[PQQ precursor protein] + 5'-deoxyadenosine + L-methionine + H(+) [RHEA:56836]
  Cofactors: [4Fe-4S] cluster
  Function: Catalyzes the cross-linking of a glutamate residue and a tyrosine residue in the PqqA protein as part of the biosynthesis of pyrroloquinoline quinone (PQQ).
  Evidence for the pathway: by sequence model

Pathway: pyrroloquinoline quinone biosynthesis (cofactor biosynthesis) in Pseudescherichia vulneris (Escherichia vulneris).
